Pathway: CTP biosynthesis via de novo pathway
Organism: Bacteroides thetaiotaomicron (strain ATCC 29148 / DSM 2079 / JCM 5827 / CCUG 10774 / NCTC 10582 / VPI-5482 / E50)

Class: Pyrimidine metabolism

Sub-pathway: UDP from UMP (UMPK route)
Step 1 of 1: Uridylate kinase, gene pyrH (BT_2242), UniProt Q8A5J7, EC 2.7.4.22
  UMP + ATP = UDP + ADP [RHEA:24400]
  Regulation: Inhibited by UTP.
  Location: Cytoplasm
  Evidence for the pathway: by sequence model

Sub-pathway: CTP from UDP
Step 2 of 2: CTP synthase, gene pyrG (BT_0590), UniProt Q8AA75, EC 6.3.4.2
  UTP + L-glutamine + ATP + H2O = CTP + L-glutamate + ADP + phosphate + 2 H(+) [RHEA:26426]
  L-glutamine + H2O = L-glutamate + NH4(+) [RHEA:15889]
  UTP + NH4(+) + ATP = CTP + ADP + phosphate + 2 H(+) [RHEA:16597]
  Regulation: Allosterically activated by GTP, when glutamine is the substrate; GTP has no effect on the reaction when ammonia is the substrate. The allosteric effector GTP functions by stabilizing the protein conformation that binds the tetrahedral intermediate(s) formed during glutamine hydrolysis. Inhibited by the product CTP, via allosteric rather than competitive inhibition.
  Function: Catalyzes the ATP-dependent amination of UTP to CTP with either L-glutamine or ammonia as the source of nitrogen. Regulates intracellular CTP levels through interactions with the four ribonucleotide triphosphates.
  Evidence for the pathway: by sequence model
